Reaction: UDP-N-acetyl-D-galactosamine + G05309 <=> UDP + G00704
KEGG reaction R07611

Equation:
UDP-N-acetyl-D-galactosamine + G05309 <=> UDP + G00704

Enzymes:
- N-acetyl-beta-glucosaminyl-glycoprotein 4-beta-N-acetylgalactosaminyltransferase (EC 2.4.1.244)

Orthologs:
- beta-1,4-N-acetylgalactosaminyltransferase 3 (B4GALNT3, K09656): human B4GALNT3
- beta-1,4-N-acetylgalactosaminyltransferase 4 (B4GALNT4, K09657): human B4GALNT4
